Organisms with evidence: Saccharomyces cerevisiae, Pseudomonas aeruginosa, Cicer arietinum, Phaseolus vulgaris
Source: PlantCyc 17.0

Steps:
1. (S)-(+)-allantoin + H2O => H+ + allantoate (EC 3.5.2.5)
   enzyme: allantoinase [Robinia pseudoacacia], encoded by RpALN. Note: A cDNA encoding the enzyme allantoinase (allantion amidohydrolase) was isolated screening a cDNA library of black locust (Robinia pseudacacia) seedlings. The function of the enzyme was confirmed via genetic complementation of a yeast mutant deficient in allantoin hydrolysis. The gene was highly expressed in the cambial region of the tree as well as in spring and fall, which has been discussed as indication for the involvement of this enzyme in nitrogen mobilization (Yang et al. 2004 - 14976234).
   enzyme: allantoinase [Glycine max], gene not recorded; located in endoplasmic reticulum; evidence: PMID 8290630. Note: This enzyme is heat stable.
   enzyme: allantoinase [Arabidopsis thaliana], encoded by AT4G04955
2. H2O + allantoate => (S)-ureidoglycolate + urea (EC 3.5.3.4)
   enzyme: allantoicase [Chlamydomonas reinhardtii], gene not recorded; evidence: PMID 10860551. Note: allantoicase from Chlamydomonas reinhardtii is the first such enzyme to be purified from a photosynthetic organism. The enzyme is a homohexamer, composed on three homodimers. It is able to accept both allantoate and S-(-)-ureidoglycolate as substrates, producing urea in both cases. Vmax with allantoate (225 U/mg) was nine times higher than with S-(-)-ureidoglycolate. In addition, allantoicase reaction with ureidoglycolate as substrate was competitively inhibited by allantoate (Ki 5 2 mM).
3. (S)-ureidoglycolate => urea + glyoxylate (EC 4.3.2.3)
   enzyme: ureidoglycolate urea-lyase [Cicer arietinum], gene not recorded; evidence: PMID 15020640, 11161040. Note: As part of the allantoin degradation pathway, (S)-ureidoglycolate can be converted to glyoxylate in two routes. In one route (EC 3.5.3.19) the nitrogen is liberated as ammonia, and in the other (EC 4.3.2.3) it is liberated as urea. Both activities have been described in plants. urea generation from (S)-ureidoglycolate has been described in Glycine max, a ureide transporter, and in Cicer arietinum (chickpea), an amide transporter (this entry). ureidoglycolate urea-lyase was isolated from Cicer arietinum. Activity was detected in all the tissues analyzed, but highest levels of specific activity were found in pods, from which it has been purified 1500-fold and characterized. The enzyme, which is a homohexamer, is extremely heat stable, and has maximum activity at temperature above 70 oC.
   enzyme: ureidoglycolate lyase [Phaseolus vulgaris], gene not recorded; activated by L-asparagine (allosteric); evidence: PMID 16333637. Note: ureidoglycolate lyase was purified from developing fruits of Phaseolus vulgaris (French bean), a ureide-transporting legume. The enzyme, which is a homohexamer of 240 kDa, was purified 280-fold to homogeneity. Activity exhibited hyperbolic Michaelian kinetics with a Km value for (S)-ureidoglycolate of 3.9 mM, and dependended of manganese and asparagine. The enzyme activity was detected in all tissues analyzed, but the highest levels were found in developing fruits.

Genes (2): RpALN, AT4G04955

The pathway described above is: allantoin degradation to glyoxylate I

Identifier: PWY-5694
Pathway class: Allantoin Degradation
Part of: superpathway of purines degradation in plants; superpathway of allantoin degradation in plants
Sub-pathways: allantoin degradation to ureidoglycolate I (urea producing)
Expected taxonomic range: Fungi; Bacteria
References: PMID 10860551, 15020640, 11161040, 16333637

Summary:
Allantoin is a common product of purine degradation. Allantoin is further degraded via ammonia-producing or urea-producing routes (summarized in superpathway of allantoin degradation in plants). For the ammonia-producing route, an allantoicase (EC 3.5.3.4) has been purified from the green alga Chlamydomonas reinhardtii [PMID 10860551], and ureidoglycolate urea-lyase (EC 4.3.2.3) has been isolated from soybean [PMID 15020640], chickpea [PMID 11161040] and Phaseolus vulgaris (French bean, [PMID 16333637].
